Possible Homo sapiens genes, matched automatically to the figure's text: INS, F2, FN1, FGD3, FGD1, CDC42, APC, RHO, PXN, ABI2, VCL, GSN
Possible Mus musculus genes, matched automatically to the figure's text: F2, Fn1, ras, Fgd3, Fgd1, Src, Cdc42, Apc, Rho, Pxn, Abi2, Vcl, Gsn

Caption: KEGG pathway analysis of proteins differentially phosphorylated by IL-33 using DAVID functional analysis tool indicated the enrichment of the Regulation of actin cytoskeleton pathway. Proteins identified to be regulated by IL-33 are represented in red (hyperphosphorylated) or green (hypophosphorylated).
Paper: Quantitative phosphoproteomic analysis of IL-33 mediated signaling. Sneha M. Pinto, et al. Proteomics. ;15(0):532-544. PMC4528959, F6
Pathway figure: Quantitative phosphoproteomic analysis of IL-33 mediated signaling
